1,2-propanediol degradation in Salmonella typhimurium (strain LT2 / SGSC1412 / ATCC 700720)

Class: Polyol metabolism

Member: Bacterial microcompartment shell protein PduA, gene pduA (STM2038), UniProt P0A1C7
  Location: Bacterial microcompartment
  Function: One of the major shell proteins of the bacterial microcompartment (BMC) dedicated to 1,2-propanediol (1,2-PD) degradation (Probable) (PubMed:11844753, PubMed:21239588). At least one of PduA or PduJ is required for BMC assembly; it must be encoded as the first gene in the pdu operon (PubMed:27561553, PubMed:33227310). Not required for structural integrity of BMCs, it is required to mitigate propionaldehyde toxicity (PubMed:21239588). Controls diffusion of 1,2-PD into and propionaldehyde out of the BMC shell; residue 40 is particularly important for pore permeability (Probable) (PubMed:25713376, PubMed:27561553, PubMed:28585808). Overexpression of this protein leads to aberrant filaments that extend the length of the cell, cross the cleavage furrow and impair division. The filaments form nanotubes with a hollow center (PubMed:11844753, PubMed:33227310). The isolated BMC shell component protein ratio for J:A:B':B:K:T:U is approximately 15:10:7:6:1:1:2 (PubMed:12923081). Edge residues (particularly Lys-26) are important for function and assembly of the BMC, and influence array formation by hexamers (PubMed:24747050). Interaction with PduA allows encapsulation of at least PduP in BMCs (PubMed:22927404). Probably also targets PduD to the BMC (Probable). PduA is probably the hub for binding multiple enzymes to the interior of the BMC; modeling suggests PduC, PduD, PduE, PduG, PduL and PduP are targeted to PduA (Probable).
  Function: The 1,2-PD-specific bacterial microcompartment (BMC) concentrates low levels of 1,2-PD catabolic enzymes, concentrates volatile reaction intermediates thus enhancing pathway flux and keeps the level of toxic, mutagenic propionaldehyde low.
  Evidence for the pathway: curator inference (PMID:10498708)
Member: Bacterial microcompartment shell protein PduB, gene pduB (STM2039), UniProt P37449
  Location: Bacterial microcompartment
  Function: The two proteins produced are among the major shell proteins of the bacterial microcompartment (BMC) dedicated to 1,2-propanediol (1,2-PD) degradation (PubMed:12923081, PubMed:21239588). Required for structural integrity of BMCs and to mitigate propionaldehyde toxicity (PubMed:21239588). The N-terminal 13 residues are important for correct assembly of the BMC shell (PubMed:28138097). The isolated BMC shell component protein ratio for J:A:B':B:K:T:U is approximately 15:10:7:6:1:1:2 (PubMed:12923081). The N-terminus of the long form (PduB) is required for correct formation of BMCs, deletions in the first 37 residues have substantially reduced levels of the major lumen enzymes. May play a major role in binding the enzyme contents to the shell (PubMed:28138097).
  Function: The 1,2-PD-specific bacterial microcompartment (BMC) concentrates low levels of 1,2-PD catabolic enzymes, concentrates volatile reaction intermediates thus enhancing pathway flux and keeps the level of toxic, mutagenic propionaldehyde low.
  Evidence for the pathway: curator inference (PMID:10498708)
Member: Propanediol dehydratase large subunit, gene pduC (STM2040), UniProt P37450, EC 4.2.1.28
  propane-1,2-diol = propanal + H2O [RHEA:14569] PMID:9352910
  Cofactors: adenosylcob(III)alamin
  Regulation: Inhibited by glycerol.
  Location: Bacterial microcompartment
  Function: Part of the PduCDE complex that catalyzes the dehydration of 1,2-propanediol (1,2-PD) to propionaldehyde. Required for S.typhimurium growth on 1,2-PD as the sole carbon and energy source (Probable) (PubMed:9023178). This subunit is directly targeted to the BMC (By similarity).
  Function: The 1,2-PD-specific bacterial microcompartment (BMC) concentrates low levels of 1,2-PD catabolic enzymes, concentrates volatile reaction intermediates thus enhancing pathway flux and keeps the level of toxic, mutagenic propionaldehyde low.
  Evidence for the pathway: curator inference (PMID:10498708)
Member: Propanediol dehydratase medium subunit, gene pduD (STM2041), UniProt O31041, EC 4.2.1.28
  propane-1,2-diol = propanal + H2O [RHEA:14569] PMID:9352910
  Cofactors: adenosylcob(III)alamin
  Regulation: Inhibited by glycerol.
  Location: Bacterial microcompartment
  Evidence for the pathway: curator inference (PMID:10498708)
Member: Propanediol dehydratase small subunit, gene pduE (STM2042), UniProt O31042, EC 4.2.1.28
  propane-1,2-diol = propanal + H2O [RHEA:14569] PMID:9352910
  Cofactors: adenosylcob(III)alamin
  Regulation: Inhibited by glycerol.
  Location: Bacterial microcompartment
  Function: Part of the PduCDE complex that catalyzes the dehydration of 1,2-propanediol (1,2-PD) to propionaldehyde. Required for S.typhimurium growth on 1,2-PD as the sole carbon and energy source. Localized in the bacterial microcompartment (BMC) dedicated to 1,2-PD degradation.
  Function: The 1,2-PD-specific bacterial microcompartment (BMC) concentrates low levels of 1,2-PD catabolic enzymes, concentrates volatile reaction intermediates thus enhancing pathway flux and keeps the level of toxic, mutagenic propionaldehyde low.
  Evidence for the pathway: curator inference (PMID:10498708)
Member: Propanediol dehydratase-reactivating factor large subunit, gene pduG (STM2043), UniProt O31043
  ATP + H2O = ADP + phosphate + H(+) [RHEA:13065]
  Cofactors: Mg(2+)
  Location: Bacterial microcompartment
  Evidence for the pathway: curator inference (PMID:10498708)
Member: Propanediol dehydratase-reactivating factor small subunit, gene pduH (STM2044), UniProt Q8ZNR6
  ATP + H2O = ADP + phosphate + H(+) [RHEA:13065]
  Cofactors: Mg(2+)
  Location: Bacterial microcompartment
  Evidence for the pathway: curator inference (PMID:10498708)
Member: Bacterial microcompartment shell protein PduJ, gene pduJ (STM2045), UniProt H9L478
  Location: Bacterial microcompartment
  Function: One of the major shell proteins of the bacterial microcompartment (BMC) dedicated to 1,2-propanediol (1,2-PD) degradation. The isolated BMC shell component protein ratio for J:A:B':B:K:T:U is approximately 15:10:7:6:1:1:2 (PubMed:12923081). At least one of PduA or PduJ is required for BMC assembly; it must be encoded as the first gene in the pdu operon (PubMed:27561553, PubMed:33227310). Required for structural integrity of BMCs and to mitigate propionaldehyde toxicity, probably joins facets responsible for BMC closure (PubMed:21239588). Edge residues (particularly Lys-25) are important for function and assembly of the BMC (PubMed:24747050). 80% identical to PduA; although their pore regions appear structurally identical, unlike PduA plays no role in 1,2-PD diffusion into or out of the BMC shell. If pduJ is cloned in the chromosomal position of pduA it is able to complement a pduA deletion; it then has a functional pore as it assumes the transport functions of PduA (PubMed:27561553). Overexpression of this protein leads to aberrant filaments that extend the length of the cell, cross the cleavage furrow and impair division. The filaments form nanotubes with a hollow center (PubMed:33227310). Modeling suggests PduJ is probably the hub for binding multiple enzymes to the interior of the BMC; modeling suggests PduC, PduD, PduG and PduM are targeted to PduJ (Probable).
  Function: The 1,2-propanediol (1,2-PD) degradation bacterial microcompartment (BMC) concentrates low levels of 1,2-PD catabolic enzymes, concentrates volatile reaction intermediates thus enhancing pathway flux and keeps the level of toxic, mutagenic propionaldehyde low.
  Evidence for the pathway: curator inference (PMID:10498708)
Member: Bacterial microcompartment shell protein PduK, gene pduK (STM2046), UniProt Q9XDN6
  Cofactors: Fe cation
  Location: Bacterial microcompartment
  Function: A minor shell protein of the bacterial microcompartment (BMC) dedicated to 1,2-propanediol (1,2-PD) degradation. The isolated BMC shell component protein ratio for J:A:B':B:K:T:U is approximately 15:10:7:6:1:1:2 (PubMed:12923081). Not required for structural integrity of BMCs nor to mitigate propionaldehyde toxicity, it might be involved in spatial organization of BMCs (PubMed:21239588).
  Function: The 1,2-PD-specific bacterial microcompartment (BMC) concentrates low levels of 1,2-PD catabolic enzymes, concentrates volatile reaction intermediates thus enhancing pathway flux and keeps the level of toxic, mutagenic propionaldehyde low.
  Evidence for the pathway: curator inference (PMID:10498708)
Member: Phosphate propanoyltransferase, gene pduL (STM2047), UniProt Q9XDN5, EC 2.3.1.222
  propanoyl-CoA + phosphate <=> propanoyl phosphate + CoA [RHEA:28046] PMID:17158662, PMID:26959993
  Cofactors: Zn(2+)
  Location: Bacterial microcompartment
  Function: Involved in 1,2-propanediol (1,2-PD) utilization in the bacterial microcompartment (BMC) dedicated to 1,2-PD degradation by catalyzing the conversion of propanoyl-CoA to propanoyl-phosphate. Also able to catalyze the reverse reaction. Also has phosphate acetyltransferase activity to a lesser extent (PubMed:17158662). Required for optimal growth on 1,2-PD when the BMC is intact. CoA is regenerated within the BMC (for use by PduP) via this enzyme, although there must also be cofactor transport across the BMC. Directly targeted to the BMC (PubMed:25962918).
  Function: The 1,2-PD-specific bacterial microcompartment (BMC) concentrates low levels of 1,2-PD catabolic enzymes, concentrates volatile reaction intermediates thus enhancing pathway flux and keeps the level of toxic, mutagenic propionaldehyde low.
  Evidence for the pathway: experimental (PMID:17158662, PMID:10498708)
Member: Bacterial microcompartment assembly protein PduM, gene pduM (STM2048), UniProt Q9XDN4
  Location: Bacterial microcompartment
  Function: Plays an essential role in assembly and/or stability of the bacterial microcompartment (BMC) dedicated to 1,2-propanediol (1,2-PD) degradation. Overexpression impairs BMC formation.
  Function: The 1,2-PD-specific bacterial microcompartment (BMC) concentrates low levels of 1,2-PD catabolic enzymes, concentrates volatile reaction intermediates thus enhancing pathway flux and keeps the level of toxic, mutagenic propionaldehyde low.
  Evidence for the pathway: curator inference (PMID:10498708)
Member: Bacterial microcompartment shell vertex protein PduN, gene pduN (STM2049), UniProt Q9XDN3
  Location: Bacterial microcompartment
  Function: Probably forms vertices in the shell of the bacterial microcompartment (BMC) dedicated to 1,2-propanediol (1,2-PD) degradation. Required for structural integrity of BMCs and to mitigate propionaldehyde toxicity.
  Function: The 1,2-PD-specific bacterial microcompartment (BMC) concentrates low levels of 1,2-PD catabolic enzymes, concentrates volatile reaction intermediates thus enhancing pathway flux and keeps the level of toxic, mutagenic propionaldehyde low.
  Evidence for the pathway: curator inference (PMID:10498708)
Member: Corrinoid adenosyltransferase PduO, gene pduO (STM2050), UniProt Q8ZNR5, EC 2.5.1.-
  cob(I)alamin-[corrinoid adenosyltransferase] + ATP = apo-[corrinoid adenosyltransferase] + adenosylcob(III)alamin + triphosphate [RHEA:56796] PMID:15547259, PMID:27446048, PMID:11160088
  Cofactors: heme b, Mg(2+)
  Regulation: Inhibited by ADP but not significantly by other nucleotides, inhibited by diphosphate and less well by triphosphate.
  Location: Bacterial microcompartment
  Evidence for the pathway: experimental (PMID:10498708)
Member: Propanal dehydrogenase (CoA-propanoylating), gene pduP (STM2051), UniProt Q9XDN1, EC 1.2.1.87
  propanal + NAD(+) + CoA = propanoyl-CoA + NADH + H(+) [RHEA:36027] PMID:14504694
  Location: Bacterial microcompartment
  Function: A CoA-acylating aldehyde dehydrogenase required for optimal 1,2-propanediol (1,2-PD) degradation (PubMed:14504694, PubMed:20308536). Optimizes growth in the bacterial microcompartment (BMC) dedicated to 1,2-PD degradation by minimizing propionaldehyde toxicity (Probable). Directly targeted to the BMC (PubMed:20308536, PubMed:22927404, PubMed:26283792). NAD(+) and NADH are regenerated internally within the Pdu BMC by the PduP and PduQ enzymes, which reduce NAD(+) and oxidize NADH respectively, although there must also be cofactor transport across the BMC (PubMed:23077559).
  Function: The 1,2-PD-specific bacterial microcompartment (BMC) concentrates low levels of 1,2-PD catabolic enzymes, concentrates volatile reaction intermediates thus enhancing pathway flux and keeps the level of toxic, mutagenic propionaldehyde low.
  Evidence for the pathway: curator inference (PMID:10498708)
Member: 1-propanol dehydrogenase PduQ, gene pduQ (STM2052), UniProt Q9XDN0, EC 1.1.-.-
  1-propanol + NAD(+) <=> propanal + NADH + H(+) [RHEA:50704] PMID:23077559
  Cofactors: Fe cation
  Regulation: Enzyme is oxygen sensitive.
  Location: Bacterial microcompartment
  Evidence for the pathway: curator inference (PMID:10498708)
Member: Cobalamin reductase PduS, gene pduS (STM2053), UniProt Q9XDM9
  Cofactors: [4Fe-4S] cluster, FMN
  Location: Bacterial microcompartment
  Function: A protein that aids in conversion of cob(III)alamin to cob(II)alamin and then to cob(I)alamin in the bacterial microcompartment (BMC) dedicated to 1,2-propanediol (1,2-PD) degradation (PubMed:15817784, PubMed:20656910). The latter step requires PduO. No free cob(I)alamin is released, suggesting a complex is formed with PduO that finishes conversion to adenosylcobalamin. PduS and PduO allow regeneration of the adenosylcobalamin cofactor within the BMC (PubMed:15817784). Another study showed reduction of cob(II)alamin to cob(I)alamin in the absence of PduO. Both reactions require NADH. Cyanocobalamin (CN-Cbl) is not a substrate for the first reaction (PubMed:20656910). Cobalamin reduction probably occurs spontaneously in the presence of free reduced flavin nucleotides, this protein may be involved in electron transfer for this reduction (Probable).
  Function: The 1,2-PD-specific bacterial microcompartment (BMC) concentrates low levels of 1,2-PD catabolic enzymes, concentrates volatile reaction intermediates thus enhancing pathway flux and keeps the level of toxic, mutagenic propionaldehyde low.
  Evidence for the pathway: curator inference (PMID:10498708)
Member: Bacterial microcompartment shell protein PduT, gene pduT (STM2054), UniProt Q9XDM8
  Cofactors: [4Fe-4S] cluster
  Location: Bacterial microcompartment
  Function: A minor shell protein of the bacterial microcompartment (BMC) dedicated to 1,2-propanediol (1,2-PD) degradation. The isolated BMC shell component protein ratio for J:A:B':B:K:T:U is approximately 15:10:7:6:1:1:2 (PubMed:12923081). Not required for structural integrity of BMCs nor to mitigate propionaldehyde toxicity, may selectively transport specific metabolites (PubMed:21239588). May be involved in electron transport across the BMC shell (Probable). Can be engineered to alter permeability of the BMC shell (PubMed:31674899).
  Function: The 1,2-PD-specific bacterial microcompartment (BMC) concentrates low levels of 1,2-PD catabolic enzymes, concentrates volatile reaction intermediates thus enhancing pathway flux and keeps the level of toxic, mutagenic propionaldehyde low.
  Evidence for the pathway: curator inference (PMID:10498708)
Member: Bacterial microcompartment shell protein PduU, gene pduU (STM2055), UniProt P0A1D1
  Location: Bacterial microcompartment
  Function: A minor shell protein of the bacterial microcompartment (BMC) dedicated to 1,2-propanediol (1,2-PD) degradation. The isolated BMC shell component protein ratio for J:A:B':B:K:T:U is approximately 15:10:7:6:1:1:2 (PubMed:12923081). Not required for structural integrity of BMCs nor to mitigate propionaldehyde toxicity, may selectively transport specific metabolites (PubMed:21239588). Proteins such as this one with circularly permuted BMC domains may play a key role in conferring heterogeneity and flexibility in this BMC (Probable).
  Function: The 1,2-PD-specific bacterial microcompartment (BMC) concentrates low levels of 1,2-PD catabolic enzymes, concentrates volatile reaction intermediates thus enhancing pathway flux and keeps the level of toxic, mutagenic propionaldehyde low.
  Evidence for the pathway: curator inference (PMID:10498708)
Member: Propanediol utilization protein PduV, gene pduV (STM2056), UniProt Q9XDM6
  Location: Bacterial microcompartment
  Function: May play a role in the spatial distribution of the bacterial microcompartment (BMC) dedicated to 1,2-PD degradation, perhaps being involved in cytoskeleton dynamics. This subunit is directly targeted to the BMC (By similarity). Might bind GTP (Probable).
  Function: The 1,2-propanediol (1,2-PD) degradation bacterial microcompartment (BMC) concentrates low levels of 1,2-PD catabolic enzymes, concentrates volatile reaction intermediates thus enhancing pathway flux and keeps the level of toxic, mutagenic propionaldehyde low.
  Evidence for the pathway: curator inference (PMID:10498708)
Member: Propionate kinase PduW, gene pduW (STM2057), UniProt P74879, EC 2.7.2.15
  propanoate + ATP = propanoyl phosphate + ADP [RHEA:23148] PMID:12700259
  Location: Cytoplasm
  Function: Works with phosphate acetyltransferase (pta) to capture exogenous propionate and regenerate propionyl-CoA during degradation of propionate and 1,2-propanediol (1,2-PD). Ectopic expression partially complements a cobB deletion allowing some growth on propionate (PubMed:12700259). Restores growth to an eutQ deletion on ethanolamine and tetrathionate under anoxic conditions (PubMed:26448059).
  Evidence for the pathway: experimental (PMID:12700259, PMID:10498708)
Member: L-threonine kinase, gene pduX (STM2058), UniProt Q9XDM4, EC 2.7.1.177
  L-threonine + ATP = O-phospho-L-threonine + ADP + H(+) [RHEA:33707] PMID:18308727, PMID:19509296
  Location: Cytoplasm
  Function: L-threonine kinase that catalyzes the conversion of L-threonine to L-threonine-O-3-phosphate. Involved in the de novo synthesis of adenosylcobalamin (coenzyme B12) and the assimilation of cobyric acid. Uses ATP; the activity with CTP, GTP or UTP is 6, 11, and 3% of the activity with ATP, respectively.
  Function: The 1,2-propanediol (1,2-PD)-specific bacterial microcompartment (BMC) concentrates low levels of 1,2-PD catabolic enzymes, concentrates volatile reaction intermediates thus enhancing pathway flux and keeps the level of toxic, mutagenic propionaldehyde low. This gene probably benefits from its induction via the Pdu promoter, rather than a physical interaction with the BMC.
  Evidence for the pathway: curator inference (PMID:10498708)
Regulator: Regulatory protein PocR, gene pocR (STM2036), UniProt Q05587
  Function: Positive regulatory protein of pdu and cob operons (PubMed:7559322, PubMed:8071226, PubMed:9023178). Positively autoregulates its own expression (PubMed:7559322).
  Evidence for the pathway: experimental (PMID:7559322, PMID:9023178)
